A KEGG reference pathway (all organisms)

## Interactions and regulation
Key: -> activation, -| inhibition, => induced expression, =| repressed expression, --- binding, -+- dissociation, ..> indirect effect, -/- lost interaction, ... state change.
BRAF -> MAP2K1/MAP2K2 (phosphorylation)
MAP2K1/MAP2K2 -> ERK (phosphorylation)
ERK => CCND1; CDK4
EGF group (EGF, FGF1, FGF2, FGF, FGF19, FGF21, FGF23, PDGFA, PDGFB, PDGFC_D, IGF1, HGF) -> EGFR group (EGFR, FGFR1, PDGFRA, IGF1R, PDGFRB, MET)
EGFR group -> HRAS/KRAS/NRAS
HRAS/KRAS/NRAS -> BRAF/RAF1/ARAF; PIK3CA_B_D/PIK3R1_2_3
PIK3CA_B_D/PIK3R1_2_3 -> AKT via Phosphatidylinositol-3,4,5-trisphosphate
AKT -| BAD
BRAF/RAF1/ARAF -> MAP2K1/MAP2K2 (phosphorylation)
PTEN -/- Phosphatidylinositol-3,4,5-trisphosphate
CDKN2A -/- MDM2
MDM2 -| TP53
TP53 => CDKN1A
CDKN1A -| the complex of CDK4/CDK6 + CCND1
the complex of CDK4/CDK6 + CCND1 phosphorylates RB1
NRAS -> BRAF/RAF1/ARAF; PIK3CA_B_D/PIK3R1_2_3
CDKN2A -/- the complex of CDK4/CDK6 + CCND1
TP53 -/- CDKN1A; GADD45; BAX; BAK; DDB2; POLK
transcription factor E2F1/transcription factor E2F2/transcription factor E2F3 -+- RB1

## Orthologs on the map
phosphatidylinositol-4,5-bisphosphate 3-kinase catalytic subunit alpha/beta/delta (PIK3CA_B_D, K00922) [EC 2.7.1.153]: human PIK3CA, PIK3CB, PIK3CD, PIK3CG
phosphatidylinositol-3,4,5-trisphosphate 3-phosphatase and dual-specificity protein phosphatase PTEN (PTEN, K01110) [EC 3.1.3.16, 3.1.3.48, 3.1.3.67]: human PTEN; budding yeast TEP1
cyclin-dependent kinase 4 (CDK4, K02089) [EC 2.7.11.22]: human CDK4
cyclin-dependent kinase 6 (CDK6, K02091) [EC 2.7.11.22]: human CDK6
Bcl-2-antagonist of cell death (BAD, K02158): human BAD
apoptosis regulator BAX (BAX, K02159): human BAX
phosphoinositide-3-kinase regulatory subunit alpha/beta/delta (PIK3R1_2_3, K02649): human P3R3URF-PIK3R3, PIK3R5, PIK3R1, PIK3R2, PIK3R3
GTPase HRas (HRAS, K02833): human HRAS
DNA polymerase kappa (POLK, K03511) [EC 2.7.7.7]: human POLK
epidermal growth factor (EGF, K04357): human EGF
fibroblast growth factor (FGF, K04358): human FGF1, FGF2, FGF3, FGF4, FGF5, FGF6, FGF7, FGF8, FGF9, FGF10, FGF11, FGF12, FGF13, FGF14, FGF20, FGF21, FGF22, FGF23, FGF18, FGF17, FGF16, FGF19
platelet-derived growth factor subunit A (PDGFA, K04359): human PDGFA, PDGFB
epidermal growth factor receptor (EGFR, ERBB1, K04361) [EC 2.7.10.1]: human EGFR
fibroblast growth factor receptor 1 (FGFR1, CD331, K04362) [EC 2.7.10.1]: human FGFR1
platelet-derived growth factor receptor alpha (PDGFRA, CD140A, K04363) [EC 2.7.10.1]: human PDGFRA
B-Raf proto-oncogene serine/threonine-protein kinase (BRAF, K04365) [EC 2.7.11.1]: human BRAF
RAF proto-oncogene serine/threonine-protein kinase (RAF1, K04366) [EC 2.7.11.1]: human RAF1
mitogen-activated protein kinase kinase 1 (MAP2K1, MEK1, K04368) [EC 2.7.12.2]: human MAP2K1
mitogen-activated protein kinase kinase 2 (MAP2K2, MEK2, K04369) [EC 2.7.12.2]: human MAP2K2
mitogen-activated protein kinase 1/3 (ERK, MAPK1_3, K04371) [EC 2.7.11.24]: human MAPK1, MAPK3; budding yeast FUS3, KSS1
growth arrest and DNA-damage-inducible protein (GADD45, K04402): human GADD45G, GADD45A, GADD45B
tumor protein p53 (TP53, P53, K04451): human TP53
RAC serine/threonine-protein kinase (AKT, K04456) [EC 2.7.11.1]: human AKT3, AKT1, AKT2
G1/S-specific cyclin-D1 (CCND1, K04503): human CCND1
insulin-like growth factor 1 receptor (IGF1R, CD221, K05087) [EC 2.7.10.1]: human IGF1R
platelet-derived growth factor receptor beta (PDGFRB, CD140B, K05089) [EC 2.7.10.1]: human PDGFRB
proto-oncogene tyrosine-protein kinase Met (MET, HGFR, K05099) [EC 2.7.10.1]: human MET
platelet derived growth factor C/D (PDGFC_D, K05450): human PDGFC, PDGFD
insulin-like growth factor 1 (IGF1, K05459): human IGF1
hepatocyte growth factor (HGF, K05460): human HGF
cadherin 1, type 1, E-cadherin (CDH1, CDHE, K05689): human CDH1
retinoblastoma-associated protein (RB1, K06618): human RB1
transcription factor E2F3 (K06620): human E2F1, E2F3
cyclin-dependent kinase inhibitor 2A (CDKN2A, P16, K06621): human CDKN2A
cyclin-dependent kinase inhibitor 1A (CDKN1A, P21, K06625): human CDKN1A
E3 ubiquitin-protein ligase Mdm2 (MDM2, K06643) [EC 2.3.2.27]: human MDM2
GTPase KRas (KRAS, KRAS2, K07827): human KRAS; budding yeast RAS2, RAS1
GTPase NRas (NRAS, K07828): human NRAS
A-Raf proto-oncogene serine/threonine-protein kinase (ARAF, ARAF1, K08845) [EC 2.7.11.1]: human ARAF
transcription factor E2F2 (K09389): human E2F2
microphthalmia-associated transcription factor (MITF, K09455): human MITF
DNA damage-binding protein 2 (DDB2, K10140): human DDB2
Bcl-2 homologous antagonist/killer (BAK, BAK1, K14021): human BAK1
platelet-derived growth factor subunit B (PDGFB, K17386): human PDGFB
transcription factor E2F1 (K17454): human E2F1
fibroblast growth factor 1 (FGF1, K18496): human FGF1
fibroblast growth factor 2 (FGF2, K18497): human FGF2
fibroblast growth factor 23 (FGF23, K22428): human FGF23
fibroblast growth factor 21 (FGF21, K22429): human FGF21
fibroblast growth factor 19 (FGF19, K22603): human FGF19

## Compounds
Phosphatidylinositol-3,4,5-trisphosphate (C05981)

This pathway is Melanoma.
KEGG reference pathway map05218
Class: Human Diseases > Cancer: specific types

Melanoma is a form of skin cancer that has a poor prognosis and which is on the rise in Western populations. Melanoma arises from the malignant transformation of pigment-producing cells, melanocytes. The only known environmental risk factor is exposure to ultraviolet (UV) light and in people with fair skin the risk is greatly increased. Melanoma pathogenesis is also driven by genetic factors. Oncogenic NRAS mutations activate both effector pathways Raf-MEK-ERK and PI3K-Akt. The Raf-MEK-ERK pathway may also be activated via mutations in the BRAF gene. The PI3K-Akt pathway may be activated through loss or mutation of the inhibitory tumor suppressor gene PTEN. These mutations arise early during melanoma pathogenesis and are preserved throughout tumor progression. Melanoma development has been shown to be strongly associated with inactivation of the p16INK4a/cyclin dependent kinases 4 and 6/retinoblastoma protein (p16INK4a/CDK4,6/pRb) and p14ARF/human double minute 2/p53 (p14ARF/HMD2/p53) tumor suppressor pathways. MITF and TP53 are implicated in further melanoma progression.

## Network elements (human)
Mutation-activated KRAS/NRAS to ERK signaling pathway (N00012)
Mutation-activated BRAF to ERK signaling pathway (N00013)
Mutation-activated KRAS/NRAS to PI3K signaling pathway (N00032)
Deleted PTEN to PI3K signaling pathway (N00051)
Mutation-inactivated PTEN to PI3K signaling pathway (N00052)
Deleted p14(ARF) to p21-cell cycle G1/S (N00067)
Mutation-inactivated p16(INK4a) to p16-cell cycle G1/S (N00070)
Deleted p16(INK4a) to p16-cell cycle G1/S (N00071)
Mutation-activated CDK4 to cell cycle G1/S (N00073)
Mutation-inactivated p14(ARF) to p21-cell cycle G1/S (N00076)
Mutation-inactivated TP53 to transcription (N00115)

## Diseases
Melanoma (H00038)

## Related pathways
MAPK signaling pathway (map04010)
Cell cycle (map04110)
p53 signaling pathway (map04115)
PI3K-Akt signaling pathway (map04151)
Adherens junction (map04520)
Melanogenesis (map04916)

## References
Miller AJ and Mihm MC Jr. Melanoma. N Engl J Med 355:51-65 (2006) doi:10.1056/NEJMra052166
Chin L. The genetics of malignant melanoma: lessons from mouse and man. Nat Rev Cancer 3:559-70 (2003) doi:10.1038/nrc1145
Takata M and Saida T. Genetic alterations in melanocytic tumors. J Dermatol Sci 43:1-10 (2006) doi:10.1016/j.jdermsci.2006.05.002
Chudnovsky Y et al. Melanoma genetics and the development of rational therapeutics. J Clin Invest 115:813-24 (2005) doi:10.1172/JCI24808
Merlino G. Cancer biology: the weakest link? Nature 436:33-5 (2005) doi:10.1038/436033a
Garraway LA et al. Integrative genomic analyses identify MITF as a lineage survival oncogene amplified in malignant melanoma. Nature 436:117-22 (2005) doi:10.1038/nature03664
Levy C et al. MITF: master regulator of melanocyte development and melanoma oncogene. Trends Mol Med 12:406-14 (2006) doi:10.1016/j.molmed.2006.07.008
Tsao H et al. Genetic interaction between NRAS and BRAF mutations and PTEN/MMAC1 inactivation in melanoma. J Invest Dermatol 122:337-41 (2004) doi:10.1046/j.0022-202X.2004.22243.x
Gruss C and Herlyn M. Role of cadherins and matrixins in melanoma. Curr Opin Oncol 13:117-23 (2001) doi:10.1097/00001622-200103000-00006
Thompson JF et al. Cutaneous melanoma. Lancet 365:687-701 (2005) doi:10.1016/S0140-6736(05)17951-3
Omholt K et al. NRAS and BRAF mutations arise early during melanoma pathogenesis and are preserved throughout tumor progression. Clin Cancer Res 9:6483-8 (2003)
Hussein MR. The TP53 tumor suppressor gene and melanoma tumorigenesis: is there a relationship? Tumour Biol 25:200-7 (2004) doi:10.1159/000081103
Lazar-Molnar E et al. Autocrine and paracrine regulation by cytokines and growth factors in melanoma. Cytokine 12:547-54 (2000) doi:10.1006/cyto.1999.0614
PubMed ids linked to this entry: 10843728, 11224709, 12894244, 14695152, 15009714, 15557758, 15721476, 15841168, 16001050, 16001072, 16750612, 16822996, 16899407
